Hydrogen Peroxide
Trichinella nativa, Comparative Toxicogenomics Database, MeSH D006861

Hydrogen Peroxide results in increased expression of protein:
- HSP70 (PMID 12410594)
